MNXR197019: reaction in the MetaNetX namespace

Reaction: 2-hydroxy-3-carboxy-6-oxo-hepta-2,4-dienoate + H(+) = 2,3-dihydroxy-4-toluate + O2
Mass and charge balanced.
Compounds:
- 2-hydroxy-3-carboxy-6-oxo-hepta-2,4-dienoate (MNXM1368570; metacycM:CPD-19405), C8H6O6, charge -2, SMILES CC(=O)/C=C/C(C(=O)[O-])=C(\O)C(=O)[O-]
- H(+) (MNXM1; mnx:PROTON), H, charge 1, SMILES [H+]
- 2,3-dihydroxy-4-toluate (MNXM165592; metacycM:CPD-19404), C8H7O4, charge -1, SMILES CC1=CC=C(C(=O)[O-])C(O)=C1O
- O2 (MNXM735438; chebi:15379), O2, charge 0, SMILES O=O
EC numbers: 1.13.11.M5

The same reaction in each source database:
- MetaCyc RXN-18110: 2,3-dihydroxy-4-toluate + dioxygen => 2-hydroxy-3-carboxy-6-oxo-hepta-2,4-dienoate + H+
